Organism: Homo sapiens

Subunits:
Actin-like protein 6A (ACTL6A, UniProt O96019). Involved in transcriptional activation and repression of select genes by chromatin remodeling (alteration of DNA-nucleosome topology). Required for maximal ATPase activity of SMARCA4/BRG1/BAF190A and for association of the SMARCA4/BRG1/BAF190A containing remodeling complex BAF with chromatin/nuclear matrix. Belongs to the neural progenitors-specific chromatin remodeling complex (npBAF complex) and is required for the proliferation of neural progenitors. During neural development a switch from a stem/progenitor to a post-mitotic chromatin remodeling mechanism occurs as neurons exit the cell cycle and become committed to their adult state. The transition from proliferating neural stem/progenitor cells to post-mitotic neurons requires a switch in subunit composition of the npBAF and nBAF complexes. As neural progenitors exit mitosis and differentiate into neurons, npBAF complexes which contain ACTL6A/BAF53A and PHF10/BAF45A, are exchanged for homologous alternative ACTL6B/BAF53B and DPF1/BAF45B or DPF3/BAF45C subunits in neuron-specific complexes (nBAF). The npBAF complex is essential for the self-renewal/proliferative capacity of the multipotent neural stem cells. The nBAF complex along with CREST plays a role regulating the activity of genes essential for dendrite growth (By similarity). Component of the NuA4 histone acetyltransferase (HAT) complex which is involved in transcriptional activation of select genes principally by acetylation of nucleosomal histones H4 and H2A. This modification may both alter nucleosome - DNA interactions and promote interaction of the modified histones with other proteins which positively regulate transcription. This complex may be required for the activation of transcriptional programs associated with oncogene and proto-oncogene mediated growth induction, tumor suppressor mediated growth arrest and replicative senescence, apoptosis, and DNA repair. NuA4 may also play a direct role in DNA repair when recruited to sites of DNA damage. Putative core component of the chromatin remodeling INO80 complex which is involved in transcriptional regulation, DNA replication and probably DNA repair.
AT-rich interactive domain-containing protein 1A (ARID1A, UniProt O14497). Involved in transcriptional activation and repression of select genes by chromatin remodeling (alteration of DNA-nucleosome topology). Binds DNA non-specifically. Belongs to the neural progenitors-specific chromatin remodeling complex (npBAF complex) and the neuron-specific chromatin remodeling complex (nBAF complex). During neural development a switch from a stem/progenitor to a post-mitotic chromatin remodeling mechanism occurs as neurons exit the cell cycle and become committed to their adult state. The transition from proliferating neural stem/progenitor cells to post-mitotic neurons requires a switch in subunit composition of the npBAF and nBAF complexes. As neural progenitors exit mitosis and differentiate into neurons, npBAF complexes which contain ACTL6A/BAF53A and PHF10/BAF45A, are exchanged for homologous alternative ACTL6B/BAF53B and DPF1/BAF45B or DPF3/BAF45C subunits in neuron-specific complexes (nBAF). The npBAF complex is essential for the self-renewal/proliferative capacity of the multipotent neural stem cells. The nBAF complex along with CREST plays a role regulating the activity of genes essential for dendrite growth (By similarity).
Transcription activator BRG1 (SMARCA4, UniProt P51532), EC 3.6.4.-. Transcriptional coactivator cooperating with nuclear hormone receptors to potentiate transcriptional activation. Component of the CREST-BRG1 complex, a multiprotein complex that regulates promoter activation by orchestrating a calcium-dependent release of a repressor complex and a recruitment of an activator complex. In resting neurons, transcription of the c-FOS promoter is inhibited by BRG1-dependent recruitment of a phospho-RB1-HDAC repressor complex. Upon calcium influx, RB1 is dephosphorylated by calcineurin, which leads to release of the repressor complex. At the same time, there is increased recruitment of CREBBP to the promoter by a CREST-dependent mechanism, which leads to transcriptional activation. The CREST-BRG1 complex also binds to the NR2B promoter, and activity-dependent induction of NR2B expression involves a release of HDAC1 and recruitment of CREBBP. Belongs to the neural progenitors-specific chromatin remodeling complex (npBAF complex) and the neuron-specific chromatin remodeling complex (nBAF complex). During neural development a switch from a stem/progenitor to a post-mitotic chromatin remodeling mechanism occurs as neurons exit the cell cycle and become committed to their adult state. The transition from proliferating neural stem/progenitor cells to post-mitotic neurons requires a switch in subunit composition of the npBAF and nBAF complexes. As neural progenitors exit mitosis and differentiate into neurons, npBAF complexes which contain ACTL6A/BAF53A and PHF10/BAF45A, are exchanged for homologous alternative ACTL6B/BAF53B and DPF1/BAF45B or DPF3/BAF45C subunits in neuron-specific complexes (nBAF). The npBAF complex is essential for the self-renewal/proliferative capacity of the multipotent neural stem cells. The nBAF complex along with CREST plays a role regulating the activity of genes essential for dendrite growth. SMARCA4/BAF190A may promote neural stem cell self-renewal/proliferation by enhancing Notch-dependent proliferative signals, while concurrently making the neural stem cell insensitive to SHH-dependent differentiating cues (By similarity). Acts as a corepressor of ZEB1 to regulate E-cadherin transcription and is required for induction of epithelial-mesenchymal transition (EMT) by ZEB1.
SWI/SNF-related matrix-associated actin-dependent regulator of chromatin subfamily B member 1 (SMARCB1, UniProt Q12824). Core component of the BAF (hSWI/SNF) complex. This ATP-dependent chromatin-remodeling complex plays important roles in cell proliferation and differentiation, in cellular antiviral activities and inhibition of tumor formation. The BAF complex is able to create a stable, altered form of chromatin that constrains fewer negative supercoils than normal. This change in supercoiling would be due to the conversion of up to one-half of the nucleosomes on polynucleosomal arrays into asymmetric structures, termed altosomes, each composed of 2 histones octamers. Stimulates in vitro the remodeling activity of SMARCA4/BRG1/BAF190A. Involved in activation of CSF1 promoter. Belongs to the neural progenitors-specific chromatin remodeling complex (npBAF complex) and the neuron-specific chromatin remodeling complex (nBAF complex). During neural development a switch from a stem/progenitor to a post-mitotic chromatin remodeling mechanism occurs as neurons exit the cell cycle and become committed to their adult state. The transition from proliferating neural stem/progenitor cells to post-mitotic neurons requires a switch in subunit composition of the npBAF and nBAF complexes. As neural progenitors exit mitosis and differentiate into neurons, npBAF complexes which contain ACTL6A/BAF53A and PHF10/BAF45A, are exchanged for homologous alternative ACTL6B/BAF53B and DPF1/BAF45B or DPF3/BAF45C subunits in neuron-specific complexes (nBAF). The npBAF complex is essential for the self-renewal/proliferative capacity of the multipotent neural stem cells. The nBAF complex along with CREST plays a role regulating the activity of genes essential for dendrite growth (By similarity). Plays a key role in cell-cycle control and causes cell cycle arrest in G0/G1.
SWI/SNF complex subunit SMARCC1 (SMARCC1, UniProt Q92922). Involved in transcriptional activation and repression of select genes by chromatin remodeling (alteration of DNA-nucleosome topology). May stimulate the ATPase activity of the catalytic subunit of the complex. Belongs to the neural progenitors-specific chromatin remodeling complex (npBAF complex) and the neuron-specific chromatin remodeling complex (nBAF complex). During neural development a switch from a stem/progenitor to a post-mitotic chromatin remodeling mechanism occurs as neurons exit the cell cycle and become committed to their adult state. The transition from proliferating neural stem/progenitor cells to post-mitotic neurons requires a switch in subunit composition of the npBAF and nBAF complexes. As neural progenitors exit mitosis and differentiate into neurons, npBAF complexes which contain ACTL6A/BAF53A and PHF10/BAF45A, are exchanged for homologous alternative ACTL6B/BAF53B and DPF1/BAF45B or DPF3/BAF45C subunits in neuron-specific complexes (nBAF). The npBAF complex is essential for the self-renewal/proliferative capacity of the multipotent neural stem cells. The nBAF complex along with CREST plays a role regulating the activity of genes essential for dendrite growth (By similarity).
SWI/SNF complex subunit SMARCC2 (SMARCC2, UniProt Q8TAQ2). Involved in transcriptional activation and repression of select genes by chromatin remodeling (alteration of DNA-nucleosome topology). Can stimulate the ATPase activity of the catalytic subunit of these complexes. May be required for CoREST dependent repression of neuronal specific gene promoters in non-neuronal cells. Belongs to the neural progenitors-specific chromatin remodeling complex (npBAF complex) and the neuron-specific chromatin remodeling complex (nBAF complex). During neural development a switch from a stem/progenitor to a post-mitotic chromatin remodeling mechanism occurs as neurons exit the cell cycle and become committed to their adult state. The transition from proliferating neural stem/progenitor cells to post-mitotic neurons requires a switch in subunit composition of the npBAF and nBAF complexes. As neural progenitors exit mitosis and differentiate into neurons, npBAF complexes which contain ACTL6A/BAF53A and PHF10/BAF45A, are exchanged for homologous alternative ACTL6B/BAF53B and DPF1/BAF45B or DPF3/BAF45C subunits in neuron-specific complexes (nBAF). The npBAF complex is essential for the self-renewal/proliferative capacity of the multipotent neural stem cells. The nBAF complex along with CREST plays a role regulating the activity of genes essential for dendrite growth (By similarity).
SWI/SNF-related matrix-associated actin-dependent regulator of chromatin subfamily D member 1 (SMARCD1, UniProt Q96GM5). Involved in chromatin remodeling. Belongs to the neural progenitors-specific chromatin remodeling complex (npBAF complex) and the neuron-specific chromatin remodeling complex (nBAF complex). During neural development a switch from a stem/progenitor to a post-mitotic chromatin remodeling mechanism occurs as neurons exit the cell cycle and become committed to their adult state. The transition from proliferating neural stem/progenitor cells to post-mitotic neurons requires a switch in subunit composition of the npBAF and nBAF complexes. As neural progenitors exit mitosis and differentiate into neurons, npBAF complexes which contain ACTL6A/BAF53A and PHF10/BAF45A, are exchanged for homologous alternative ACTL6B/BAF53B and DPF1/BAF45B or DPF3/BAF45C subunits in neuron-specific complexes (nBAF). The npBAF complex is essential for the self-renewal/proliferative capacity of the multipotent neural stem cells. The nBAF complex along with CREST plays a role regulating the activity of genes essential for dendrite growth (By similarity). Has a strong influence on vitamin D-mediated transcriptional activity from an enhancer vitamin D receptor element (VDRE). May be a link between mammalian SWI-SNF-like chromatin remodeling complexes and the vitamin D receptor (VDR) heterodimer. Mediates critical interactions between nuclear receptors and the BRG1/SMARCA4 chromatin-remodeling complex for transactivation.
SWI/SNF-related matrix-associated actin-dependent regulator of chromatin subfamily D member 2 (SMARCD2, UniProt Q92925). Involved in transcriptional activation and repression of select genes by chromatin remodeling (alteration of DNA-nucleosome topology).
SWI/SNF-related matrix-associated actin-dependent regulator of chromatin subfamily E member 1 (SMARCE1, UniProt Q969G3). Involved in transcriptional activation and repression of select genes by chromatin remodeling (alteration of DNA-nucleosome topology). Belongs to the neural progenitors-specific chromatin remodeling complex (npBAF complex) and the neuron-specific chromatin remodeling complex (nBAF complex). During neural development a switch from a stem/progenitor to a post-mitotic chromatin remodeling mechanism occurs as neurons exit the cell cycle and become committed to their adult state. The transition from proliferating neural stem/progenitor cells to post-mitotic neurons requires a switch in subunit composition of the npBAF and nBAF complexes. As neural progenitors exit mitosis and differentiate into neurons, npBAF complexes which contain ACTL6A/BAF53A and PHF10/BAF45A, are exchanged for homologous alternative ACTL6B/BAF53B and DPF1/BAF45B or DPF3/BAF45C subunits in neuron-specific complexes (nBAF). The npBAF complex is essential for the self-renewal/proliferative capacity of the multipotent neural stem cells. The nBAF complex along with CREST plays a role regulating the activity of genes essential for dendrite growth (By similarity). Required for the coactivation of estrogen responsive promoters by Swi/Snf complexes and the SRC/p160 family of histone acetyltransferases (HATs). Also specifically interacts with the CoREST corepressor resulting in repression of neuronal specific gene promoters in non-neuronal cells.

Enzyme or complex: BAF complex 2